A biochemical reaction

## Equation
(-)-Isopiperitenone + NADPH + H+ <=> (+)-cis-Isopulegone + NADP+

## Compounds
* NADPH (C00005, C21H30N7O17P3)
* NADP+ (C00006, C21H29N7O17P3)
* H+ (C00080, H)
* (-)-Isopiperitenone (C02485, C10H14O)
* (+)-cis-Isopulegone (C11951, C10H16O)

## Substrate-product pairs
* NADPH / NADP+ (RC00001)
* (-)-Isopiperitenone / (+)-cis-Isopulegone (RC01912)

## Pathways
* Monoterpenoid biosynthesis (map00902)
* Biosynthesis of secondary metabolites (map01110)

The reaction described above: (+)-cis-isopulegone:NADP+ oxidoreductase
KEGG reaction R06417

## Enzymes
* (-)-isopiperitenone reductase (EC 1.3.1.82)

## Orthologs
* (-)-isopiperitenone reductase (K15091)

## Cross-references
* RHEA: 25652
